# Zur regulon

Organism: Desulfovibrio vulgaris str. Miyazaki F
Source: RegPrecise 3
Regulator type: Transcription factor
Regulation mode: repressor
Size: 3 genes in 1 operons
Method: comparative genomics reconstruction; positions are relative to the first gene's start codon

Regulated operons:
- znuA-znuC-znuB. Site: ATGCAACAGAGTTGCAT at -56 (score 6.5). Genes: znuA (DvMF_0119): Zinc ABC transporter, periplasmic-binding protein ZnuA; znuC (DvMF_0118): Zinc ABC transporter, ATP-binding protein ZnuC; znuB (DvMF_0117): Zinc ABC transporter, inner membrane permease protein ZnuB.

Biological process: Zinc homeostasis
Effector: Zinc ion, (Zn2+)
Regulator family: FUR
Regulator locus tag: DvMF_0116
Regulog: Zur - Desulfovibrionales
